Organism: Homo sapiens

Regulation collected from pathway and interaction resources:
1. ATM (Serine-protein kinase ATM) acts on [this gene product] [SPIKE; PMID 17525332]
2. ATR (Serine/threonine-protein kinase ATR) acts on [this gene product] [SPIKE; PMID 18077418]
3. BIRC6+RPS27A complex activates [this gene product] [SIGNOR; PMID 34199813]
4. BIRC6+UBA52 complex activates [this gene product] [SIGNOR; PMID 34199813]
5. BIRC6+UBB complex activates [this gene product] [SIGNOR; PMID 34199813]
6. BIRC6+UBC complex activates [this gene product] [SIGNOR; PMID 34199813]
7. RPS27A+UBE2A complex activates [this gene product] [SIGNOR; PMID 34199813]
8. RPS27A+UBE2B complex activates [this gene product] [SIGNOR; PMID 34199813]
9. RPS27A+UBE2C complex activates [this gene product] [SIGNOR; PMID 34199813]
10. RPS27A+UBE2D1 complex activates [this gene product] [SIGNOR; PMID 34199813]
11. RPS27A+UBE2D2 complex activates [this gene product] [SIGNOR; PMID 34199813]
12. RPS27A+UBE2D3 complex activates [this gene product] [SIGNOR; PMID 34199813]
13. RPS27A+UBE2D4 complex activates [this gene product] [SIGNOR; PMID 34199813]
14. RPS27A+UBE2E1 complex activates [this gene product] [SIGNOR; PMID 34199813]
15. RPS27A+UBE2E2 complex activates [this gene product] [SIGNOR; PMID 34199813]
16. RPS27A+UBE2E3 complex activates [this gene product] [SIGNOR; PMID 34199813]
17. RPS27A+UBE2G1 complex activates [this gene product] [SIGNOR; PMID 34199813]
18. RPS27A+UBE2G2 complex activates [this gene product] [SIGNOR; PMID 34199813]
19. RPS27A+UBE2H complex activates [this gene product] [SIGNOR; PMID 34199813]
20. RPS27A+UBE2I complex activates [this gene product] [SIGNOR; PMID 34199813]
21. RPS27A+UBE2J1 complex activates [this gene product] [SIGNOR; PMID 34199813]
22. RPS27A+UBE2J2 complex activates [this gene product] [SIGNOR; PMID 34199813]
23. RPS27A+UBE2K complex activates [this gene product] [SIGNOR; PMID 34199813]
24. RPS27A+UBE2L3 complex activates [this gene product] [SIGNOR; PMID 34199813]
25. RPS27A+UBE2L5 complex activates [this gene product] [SIGNOR; PMID 34199813]
26. RPS27A+UBE2L6 complex activates [this gene product] [SIGNOR; PMID 34199813]
27. RPS27A+UBE2M complex activates [this gene product] [SIGNOR; PMID 34199813]
28. RPS27A+UBE2N complex activates [this gene product] [SIGNOR; PMID 34199813]
29. RPS27A+UBE2NL complex activates [this gene product] [SIGNOR; PMID 34199813]
30. RPS27A+UBE2Q1 complex activates [this gene product] [SIGNOR; PMID 34199813]
31. RPS27A+UBE2Q2 complex activates [this gene product] [SIGNOR; PMID 34199813]
32. RPS27A+UBE2R2 complex activates [this gene product] [SIGNOR; PMID 34199813]
33. RPS27A+UBE2S complex activates [this gene product] [SIGNOR; PMID 34199813]
34. RPS27A+UBE2T complex activates [this gene product] [SIGNOR; PMID 34199813]
35. RPS27A+UBE2U complex activates [this gene product] [SIGNOR; PMID 34199813]
36. RPS27A+UBE2V1 complex activates [this gene product] [SIGNOR; PMID 34199813]
37. RPS27A+UBE2V2 complex activates [this gene product] [SIGNOR; PMID 34199813]
38. RPS27A+UBE2W complex activates [this gene product] [SIGNOR; PMID 34199813]
39. RPS27A+UBE2Z complex activates [this gene product] [SIGNOR; PMID 34199813]
40. SRPK1 (SRSF protein kinase 1) acts on [this gene product] [HPRD, PhosphoPoint; PMID 8208298]
41. UBA52+UBE2A complex activates [this gene product] [SIGNOR; PMID 34199813]
42. UBA52+UBE2B complex activates [this gene product] [SIGNOR; PMID 34199813]
43. UBA52+UBE2C complex activates [this gene product] [SIGNOR; PMID 34199813]
44. UBA52+UBE2D1 complex activates [this gene product] [SIGNOR; PMID 34199813]
45. UBA52+UBE2D2 complex activates [this gene product] [SIGNOR; PMID 34199813]
46. UBA52+UBE2D3 complex activates [this gene product] [SIGNOR; PMID 34199813]
47. UBA52+UBE2D4 complex activates [this gene product] [SIGNOR; PMID 34199813]
48. UBA52+UBE2E1 complex activates [this gene product] [SIGNOR; PMID 34199813]
49. UBA52+UBE2E2 complex activates [this gene product] [SIGNOR; PMID 34199813]
50. UBA52+UBE2E3 complex activates [this gene product] [SIGNOR; PMID 34199813]
51. UBA52+UBE2G1 complex activates [this gene product] [SIGNOR; PMID 34199813]
52. UBA52+UBE2G2 complex activates [this gene product] [SIGNOR; PMID 34199813]
53. UBA52+UBE2H complex activates [this gene product] [SIGNOR; PMID 34199813]
54. UBA52+UBE2I complex activates [this gene product] [SIGNOR; PMID 34199813]
55. UBA52+UBE2J1 complex activates [this gene product] [SIGNOR; PMID 34199813]
56. UBA52+UBE2J2 complex activates [this gene product] [SIGNOR; PMID 34199813]
57. UBA52+UBE2K complex activates [this gene product] [SIGNOR; PMID 34199813]
58. UBA52+UBE2L3 complex activates [this gene product] [SIGNOR; PMID 34199813]
59. UBA52+UBE2L5 complex activates [this gene product] [SIGNOR; PMID 34199813]
60. UBA52+UBE2L6 complex activates [this gene product] [SIGNOR; PMID 34199813]
61. UBA52+UBE2M complex activates [this gene product] [SIGNOR; PMID 34199813]
62. UBA52+UBE2N complex activates [this gene product] [SIGNOR; PMID 34199813]
63. UBA52+UBE2NL complex activates [this gene product] [SIGNOR; PMID 34199813]
64. UBA52+UBE2Q1 complex activates [this gene product] [SIGNOR; PMID 34199813]
65. UBA52+UBE2Q2 complex activates [this gene product] [SIGNOR; PMID 34199813]
66. UBA52+UBE2R2 complex activates [this gene product] [SIGNOR; PMID 34199813]
67. UBA52+UBE2S complex activates [this gene product] [SIGNOR; PMID 34199813]
68. UBA52+UBE2T complex activates [this gene product] [SIGNOR; PMID 34199813]
69. UBA52+UBE2U complex activates [this gene product] [SIGNOR; PMID 34199813]
70. UBA52+UBE2V1 complex activates [this gene product] [SIGNOR; PMID 34199813]
71. UBA52+UBE2V2 complex activates [this gene product] [SIGNOR; PMID 34199813]
72. UBA52+UBE2W complex activates [this gene product] [SIGNOR; PMID 34199813]
73. UBA52+UBE2Z complex activates [this gene product] [SIGNOR; PMID 34199813]
74. UBB+UBE2A complex activates [this gene product] [SIGNOR; PMID 34199813]
75. UBB+UBE2B complex activates [this gene product] [SIGNOR; PMID 34199813]
76. UBB+UBE2C complex activates [this gene product] [SIGNOR; PMID 34199813]
77. UBB+UBE2D1 complex activates [this gene product] [SIGNOR; PMID 34199813]
78. UBB+UBE2D2 complex activates [this gene product] [SIGNOR; PMID 34199813]
79. UBB+UBE2D3 complex activates [this gene product] [SIGNOR; PMID 34199813]
80. UBB+UBE2D4 complex activates [this gene product] [SIGNOR; PMID 34199813]
81. UBB+UBE2E1 complex activates [this gene product] [SIGNOR; PMID 34199813]
82. UBB+UBE2E2 complex activates [this gene product] [SIGNOR; PMID 34199813]
83. UBB+UBE2E3 complex activates [this gene product] [SIGNOR; PMID 34199813]
84. UBB+UBE2G1 complex activates [this gene product] [SIGNOR; PMID 34199813]
85. UBB+UBE2G2 complex activates [this gene product] [SIGNOR; PMID 34199813]
86. UBB+UBE2H complex activates [this gene product] [SIGNOR; PMID 34199813]
87. UBB+UBE2I complex activates [this gene product] [SIGNOR; PMID 34199813]
88. UBB+UBE2J1 complex activates [this gene product] [SIGNOR; PMID 34199813]
89. UBB+UBE2J2 complex activates [this gene product] [SIGNOR; PMID 34199813]
90. UBB+UBE2K complex activates [this gene product] [SIGNOR; PMID 34199813]
91. UBB+UBE2L3 complex activates [this gene product] [SIGNOR; PMID 34199813]
92. UBB+UBE2L5 complex activates [this gene product] [SIGNOR; PMID 34199813]
93. UBB+UBE2L6 complex activates [this gene product] [SIGNOR; PMID 34199813]
94. UBB+UBE2M complex activates [this gene product] [SIGNOR; PMID 34199813]
95. UBB+UBE2N complex activates [this gene product] [SIGNOR; PMID 34199813]
96. UBB+UBE2NL complex activates [this gene product] [SIGNOR; PMID 34199813]
97. UBB+UBE2Q1 complex activates [this gene product] [SIGNOR; PMID 34199813]
98. UBB+UBE2Q2 complex activates [this gene product] [SIGNOR; PMID 34199813]
99. UBB+UBE2R2 complex activates [this gene product] [SIGNOR; PMID 34199813]
100. UBB+UBE2S complex activates [this gene product] [SIGNOR; PMID 34199813]
101. UBB+UBE2T complex activates [this gene product] [SIGNOR; PMID 34199813]
102. UBB+UBE2U complex activates [this gene product] [SIGNOR; PMID 34199813]
103. UBB+UBE2V1 complex activates [this gene product] [SIGNOR; PMID 34199813]
104. UBB+UBE2V2 complex activates [this gene product] [SIGNOR; PMID 34199813]
105. UBB+UBE2W complex activates [this gene product] [SIGNOR; PMID 34199813]
106. UBB+UBE2Z complex activates [this gene product] [SIGNOR; PMID 34199813]
107. UBC+UBE2A complex activates [this gene product] [SIGNOR; PMID 34199813]
108. UBC+UBE2B complex activates [this gene product] [SIGNOR; PMID 34199813]
109. UBC+UBE2C complex activates [this gene product] [SIGNOR; PMID 34199813]
110. UBC+UBE2D1 complex activates [this gene product] [SIGNOR; PMID 34199813]
111. UBC+UBE2D2 complex activates [this gene product] [SIGNOR; PMID 34199813]
112. UBC+UBE2D3 complex activates [this gene product] [SIGNOR; PMID 34199813]
113. UBC+UBE2D4 complex activates [this gene product] [SIGNOR; PMID 34199813]
114. UBC+UBE2E1 complex activates [this gene product] [SIGNOR; PMID 34199813]
115. UBC+UBE2E2 complex activates [this gene product] [SIGNOR; PMID 34199813]
116. UBC+UBE2E3 complex activates [this gene product] [SIGNOR; PMID 34199813]
117. UBC+UBE2G1 complex activates [this gene product] [SIGNOR; PMID 34199813]
118. UBC+UBE2G2 complex activates [this gene product] [SIGNOR; PMID 34199813]
119. UBC+UBE2H complex activates [this gene product] [SIGNOR; PMID 34199813]
120. UBC+UBE2I complex activates [this gene product] [SIGNOR; PMID 34199813]
121. UBC+UBE2J1 complex activates [this gene product] [SIGNOR; PMID 34199813]
122. UBC+UBE2J2 complex activates [this gene product] [SIGNOR; PMID 34199813]
123. UBC+UBE2K complex activates [this gene product] [SIGNOR; PMID 34199813]
124. UBC+UBE2L3 complex activates [this gene product] [SIGNOR; PMID 34199813]
125. UBC+UBE2L5 complex activates [this gene product] [SIGNOR; PMID 34199813]
126. UBC+UBE2L6 complex activates [this gene product] [SIGNOR; PMID 34199813]
127. UBC+UBE2M complex activates [this gene product] [SIGNOR; PMID 34199813]
128. UBC+UBE2N complex activates [this gene product] [SIGNOR; PMID 34199813]
129. UBC+UBE2NL complex activates [this gene product] [SIGNOR; PMID 34199813]
130. UBC+UBE2Q1 complex activates [this gene product] [SIGNOR; PMID 34199813]
131. UBC+UBE2Q2 complex activates [this gene product] [SIGNOR; PMID 34199813]
132. UBC+UBE2R2 complex activates [this gene product] [SIGNOR; PMID 34199813]
133. UBC+UBE2S complex activates [this gene product] [SIGNOR; PMID 34199813]
134. UBC+UBE2T complex activates [this gene product] [SIGNOR; PMID 34199813]
135. UBC+UBE2U complex activates [this gene product] [SIGNOR; PMID 34199813]
136. UBC+UBE2V1 complex activates [this gene product] [SIGNOR; PMID 34199813]
137. UBC+UBE2V2 complex activates [this gene product] [SIGNOR; PMID 34199813]
138. UBC+UBE2W complex activates [this gene product] [SIGNOR; PMID 34199813]
139. UBC+UBE2Z complex activates [this gene product] [SIGNOR; PMID 34199813]
140. Signalling regulators without a cited paper, each acts on [this gene product]: CHEK1 [HPRD, PhosphoSite, iPTMnet, phosphoELM]
141. hsa-miR-141-3p targets the mRNA of [this gene product] [miR2Disease, miRecords; PMID 19830559]
142. Phosphorylation at Ser1127 by CHEK1 [HPRD, PhosphoSite, phosphoELM]
143. Binding partners, no direction known: DDX20 [HPRD, SPIKE; PMID 10601333, 17145710]; SMN1 [HPRD, SPIKE; PMID 10942426, 11092763, 9323129, 17145710]; SNRNP70 [HPRD, SPIKE; PMID 9447963, 16713569]; SRSF1 [HINT, HPRD, SPIKE; PMID 33961781, 9447963, 16713569]; SRSF2 [HPRD, SPIKE; PMID 9447963, 16713569]; SRSF3 [HPRD, SPIKE; PMID 9447963, 16713569]; SRSF4 [HPRD, SPIKE; PMID 9447963, 16713569]; U2AF2 [HINT, HPRD, IntAct, Lit-BM-17, SPIKE; PMID 33961781, 9447963, 21988832, 16713569]

Intercellular roles and location: intracellular
NetPath pathways: Thymic stromal lymphopoietin (TSLP)

Target: SCAF11
Identifier: Q99590
Protein name: Protein SCAF11